MNXR181973: Ara-C kinase

Reaction: H(+) + dCMP + dCDP = dCTP + 2'-deoxycytidine
Mass and charge balanced.
EC numbers: 2.7.1.74 (deoxycytidine kinase)

The same reaction in each source database:
- ModelSEED rxn36683 (Ara-C kinase; 2'-deoxycytidine kinase; DEOXYCYTIDINE-KINASE-RXN.c.metaexp.DCDP_DCTP; NTP:deoxycytidine 5'-phosphotransferase; arabinofuranosylcytosine kinase; deoxycytidine kinase; deoxycytidine kinase (phosphorylating); deoxycytidine-cytidine kinase): dCTP + Deoxycytidine = H+ + dCMP + dCDP
